SIM2: pathway-derived functional interactions
Reactome functional interaction network. Organism: Homo sapiens.

SIM2 is acted on by [expression control] CTBP2, MYB, SUZ12, TCF12.